Ortholog: cell division protein FtsB
KEGG ortholog K05589
Symbol: ftsB

Functional classification:
- KEGG Orthology (KO) > Brite Hierarchies > Protein families: genetic information processing > Chromosome and associated proteins
- Chromosome and associated proteins > Prokaryotic type > Chromosome partitioning proteins > Divisome proteins

Genes in model organisms:
- Escherichia coli K-12 MG1655: ftsB
- Pseudomonas aeruginosa PAO1: PA3634

Cross-references:
- COG: COG2919

References:
- Villanelo F et al. A model for the Escherichia coli FtsB/FtsL/FtsQ cell division complex. BMC Struct Biol 11:28 (2011) PMID:21672257
- Buddelmeijer N et al. YgbQ, a cell division protein in Escherichia coli and Vibrio cholerae, localizes in codependent fashion with FtsL to the division site. Proc Natl Acad Sci U S A 99:6316-21 (2002) PMID:11972052
